hexadecanol dehydrogenase
Rhea reaction RHEA:22056

Enzyme classification: EC 1.1.1.164, hexadecanol dehydrogenase
Equation: hexadecan-1-ol + NAD(+) = hexadecanal + NADH + H(+)
Left side:
- hexadecan-1-ol: CHEBI:16125; formula C16H34O, charge 0; SMILES CCCCCCCCCCCCCCCCO
- NAD(+) [NAD(1−)]: CHEBI:57540; formula C21H26N7O14P2, charge -1; SMILES NC(=O)c1ccc[n+]([C@@H]2O[C@H](COP(=O)([O-])OP(=O)([O-])OC[C@H]3O[C@@H](n4cnc5c(N)ncnc54)[C@H](O)[C@@H]3O)[C@@H](O)[C@H]2O)c1
Right side:
- hexadecanal: CHEBI:17600; formula C16H32O, charge 0; SMILES CCCCCCCCCCCCCCCC=O
- NADH [NADH(2−)]: CHEBI:57945; formula C21H27N7O14P2, charge -2; SMILES NC(=O)C1=CN([C@@H]2O[C@H](COP(=O)([O-])OP(=O)([O-])OC[C@H]3O[C@@H](n4cnc5c(N)ncnc54)[C@H](O)[C@@H]3O)[C@@H](O)[C@H]2O)C=CC1
- H(+) [hydron]: CHEBI:15378; formula H, charge 1; SMILES [H+]
Reaction SMILES (left to right): CCCCCCCCCCCCCCCCO.NC(=O)C1=CC=C[N+]([C@@H]2O[C@H](COP(=O)([O-])OP(=O)([O-])OC[C@H]3O[C@@H](N4C=NC5=C4N=CN=C5N)[C@H](O)[C@@H]3O)[C@@H](O)[C@H]2O)=C1>>[H]C(=O)CCCCCCCCCCCCCCC.NC(=O)C1=CN([C@@H]2O[C@H](COP(=O)([O-])OP(=O)([O-])OC[C@H]3O[C@@H](N4C=NC5=C4N=CN=C5N)[C@H](O)[C@@H]3O)[C@@H](O)[C@H]2O)C=CC1.[H+]
Status: approved, chemically balanced.
Gene Ontology function: GO:0047978 hexadecanol dehydrogenase (NAD+) activity
Cross-references: MetaCyc HEXADECANOL-DEHYDROGENASE-RXN; KEGG R02462
Specific form of: a primary alcohol + NAD(+) = an aldehyde + NADH + H(+) (RHEA:10736)

Literature: PMID:5432753, PMID:4313936
